SynGO synapse annotation of Wasf1
Organism: Mus musculus
Type: Gene Ontology causal activity model
Rationale: Spine morphology of medium spiny neurons in striatal sections obtained from WAVE1-/- mice revealed that WAVE1-/- neurons displayed a significant reduction in class 1 spines (stubby type), class 2 spines (comprised of mature spines with a relatively large head and a short neck) and class 3 spines (thin spines) and showed a relatively high density of class 4 protrusions, or filopodia. Furthermore WAVE1 RNAi in primary hippocampal neurons resulted in a decrease in the density of class 2 spines and an increase in filopodia. 30/8/2017 Pim - Fig.1 WAVE1 co-ips with actin - Fig.2 Inhibition of Arp2/3-complex-mediated actin polymerization by phosphorylation of WAVE1.. Experimental description: male C57BL/6 mice (6-8 weeks old) 30/8/2017 Pim - Overexpressed WAVE1 was human species: "Human WAVE1 cDNA28 was subcloned into pCMV-Myc (BD)"

Annotated activities:
1. activity of Wasf1 [RNAi, cell-based assay, cell-free assay, confocal microscopy, direct assay, knockout, over expression analysis: PMID 16862120]
   part of: modification of postsynaptic actin cytoskeleton (occurs in hippocampal formation) [PMID 16862120]
2. activity of Wasf1 [RNAi, cell-based assay, cell-free assay, confocal microscopy, direct assay, knockout, over expression analysis: PMID 16862120]
   part of: modification of postsynaptic actin cytoskeleton (occurs in striatum) [PMID 16862120]

Gene products: Wasf1